Organism: Bacillus subtilis 168
Source: DBTBS 4.1

Genes; Synonyms; Direction; Genome position; function, COG ID and conserved groups, where given
ydfN; mhqN; +; 596478..597098; COG0778C
ydfO; mhqO; +; 597114..598052; COG0346E
ydfP; mhqP; +; 598154..598543; COG2259S
Operon evidence: Northern blotting (2.3 kb transcript)
Reference: Towe S, et al. (2007), Nguyen VD, et al. (2007)
Comments:
Binding factor
Regulation; Location; Absolute position; Binding seq.(cis-element); Experimental evidence
SigA; Promoter; -50:+10; 596270..596329; AATTTTCAAAAACCTATTGACATGAGAAGATCTGTATTTTACTATTATCTCATATTCAAG
Towe S, et al. (2007): PE
YkvE; Negative; -15:+160; 596305..596479; ATTTTACTATTATCTCATATTCAAGATATTTTAATTTGAGATATTTGGTCGGAAAGATCAGCGATCAAGCGCAACTCTAAGTGTTCAATCGTTGTCAGTTCTTTTACACAATATTCAATATGATTTTTTATAACATAATATCTCGAATTCGAGATAAAAGGGAGTGTAGCGTAAT
Towe S, et al. (2007): AR 2D-gel GS FT
SigB; Promoter; -45:+5; 596815..596864; AAGACACCGTTTCGTTTTATGAAAACAGGGGAGAACAATTTAAGAGAGAT
Price CW, et al. (2001): RACE-PCR DB
Terminator sequence; Absolute position; Position from stop codon; Free energy [kcal/mol]
Downstream of
CGAAAGTATGTAAGAACAGTTGCTGCTTGTCAGTAACTGTTCTTTTATTTTCACATT >>>>>>>>>>>> <<<<<<<<<<<<
ydfP

Regulated operon: mhqNOP
